MNXR200637: type 2 galactoside alpha-(1,2)-fucosyltransferase

Reaction: GDP (MNXM1103285) + Helicobacter pylori O-antigen (MNXM1560196) + H(+) (MNXM1) = GDP-beta-L-fucose (MNXM1364176) + beta-D-Gal-(1->4)-[alpha-L-Fuc-(1->3)]-beta-D-GlcNAc-(1->3)-{beta-D-Gal-(1->4)-[alpha-L-Fuc-(1->3)]-alpha-D-GlcNAc-(1->2)}2-[alpha-D,D-Hep-(1->3)]3-alpha-D-Glu-(1->3)-[alpha-D-Glu-(1->6)]3-alpha-D,D-Hep-(1->3)-beta-L-Fuc-(1->3)-alpha-D-GlcNAc-diphospho-ditrans,octacis-undecaprenol (MNXM1560195)
Mass and charge balanced.
Compounds:
- GDP (MNXM1103285; chebi:58189), C10H12N5O11P2, charge -3, SMILES NC1=NC2=C(N=CN2[C@@H]2O[C@H](COP(=O)([O-])OP(=O)([O-])[O-])[C@@H](O)[C@H]2O)C(=O)N1
- Helicobacter pylori O-antigen (MNXM1560196; metacycM:CPD2DNV-41), C187H310N4O106P2, charge -2, SMILES CC(=O)N[C@H]1[C@@H](O[C@H]2[C@H](O[C@H]3[C@H](O[C@@H]4O[C@@H](C)[C@@H](O)[C@@H](O)[C@@H]4O)[C@@H](NC(C)=O)[C@@H](O[C@@H]4[C@@H](O[C@@H]5[C@H](O)[C@@H](O[C@@H]6[C@H](O)[C@@H](O[C@@H]7[C@@H](O)[C@@H](O[C@@H]8[C@@H](O)[C@@H](OC[C@H]9O[C@H](OC[C@H]%10O[C@H](O[C@H](CO)[C@H]%11O[C@H](O[C@H]%12[C@H](O)[C@@H](O[C@H]%13[C@H](O)[C@@H](CO)O[C@H](OP(=O)([O-])OP(=O)([O-])OC/C=C(/C)CC/C=C(/C)CC/C=C(/C)CC/C=C(/C)CC/C=C(/C)CC/C=C(/C)CC/C=C(/C)CC/C=C(/C)CC/C=C(\C)CC/C=C(\C)CCC=C(C)C)[C@@H]%13NC(C)=O)O[C@@H](C)[C@H]%12O)[C@@H](O)[C@@H](O)[C@@H]%11O)[C@H](O)[C@@H](O)[C@@H]%10O)[C@H](O)[C@@H](O)[C@@H]9O)O[C@H](CO)[C@H]8O)O[C@H](CO)[C@H]7O)O[C@H]([C@H](O)CO)[C@H]6O)O[C@H]([C@H](O)CO)[C@H]5O)O[C@H]([C@H](O)CO)[C@@H](O)[C@@H]4O)O[C@@H]3CO)O[C@H](CO)[C@H](O)[C@@H]2O)O[C@H](CO)[C@@H](O[C@@H]2O[C@H](CO)[C@H](O)[C@H](O[C@@H]3O[C@H](CO)[C@@H](O[C@@H]4O[C@H](CO)[C@H](O)[C@H](O)[C@H]4O[C@@H]4O[C@@H](C)[C@@H](O)[C@@H](O)[C@@H]4O)[C@H](O[C@@H]4O[C@@H](C)[C@@H](O)[C@@H](O)[C@@H]4O)[C@H]3NC(C)=O)[C@H]2O)[C@@H]1O[C@@H]1O[C@@H](C)[C@@H](O)[C@@H](O)[C@@H]1O
- H(+) (MNXM1; mnx:PROTON), H, charge 1, SMILES [H+]
- GDP-beta-L-fucose (MNXM1364176; chebi:57273), C16H23N5O15P2, charge -2, SMILES C[C@@H]1O[C@H](OP(=O)([O-])OP(=O)([O-])OC[C@H]2O[C@@H](N3C=NC4=C3N=C(N)NC4=O)[C@H](O)[C@@H]2O)[C@@H](O)[C@H](O)[C@@H]1O
- beta-D-Gal-(1->4)-[alpha-L-Fuc-(1->3)]-beta-D-GlcNAc-(1->3)-{beta-D-Gal-(1->4)-[alpha-L-Fuc-(1->3)]-alpha-D-GlcNAc-(1->2)}2-[alpha-D,D-Hep-(1->3)]3-alpha-D-Glu-(1->3)-[alpha-D-Glu-(1->6)]3-alpha-D,D-Hep-(1->3)-beta-L-Fuc-(1->3)-alpha-D-GlcNAc-diphospho-ditrans,octacis-undecaprenol (MNXM1560195; metacycM:CPD2DNV-40), C181H300N4O102P2, charge -2, SMILES CC(=O)N[C@H]1[C@H](O[C@H]2[C@@H](O)[C@@H](CO)O[C@@H](O[C@H]3[C@H](O[C@@H]4O[C@@H](C)[C@@H](O)[C@@H](O)[C@@H]4O)[C@@H](NC(C)=O)[C@@H](O[C@H]4[C@H](O[C@H]5[C@H](O[C@@H]6O[C@@H](C)[C@@H](O)[C@@H](O)[C@@H]6O)[C@@H](NC(C)=O)[C@@H](O[C@@H]6[C@@H](O[C@@H]7[C@H](O)[C@@H](O[C@@H]8[C@H](O)[C@@H](O[C@@H]9[C@@H](O)[C@@H](O[C@@H]%10[C@@H](O)[C@@H](OC[C@H]%11O[C@H](OC[C@H]%12O[C@H](O[C@H](CO)[C@H]%13O[C@H](O[C@H]%14[C@H](O)[C@@H](O[C@H]%15[C@H](O)[C@@H](CO)O[C@H](OP(=O)([O-])OP(=O)([O-])OC/C=C(/C)CC/C=C(/C)CC/C=C(/C)CC/C=C(/C)CC/C=C(/C)CC/C=C(/C)CC/C=C(/C)CC/C=C(/C)CC/C=C(\C)CC/C=C(\C)CCC=C(C)C)[C@@H]%15NC(C)=O)O[C@@H](C)[C@H]%14O)[C@@H](O)[C@@H](O)[C@@H]%13O)[C@H](O)[C@@H](O)[C@@H]%12O)[C@H](O)[C@@H](O)[C@@H]%11O)O[C@H](CO)[C@H]%10O)O[C@H](CO)[C@H]9O)O[C@H]([C@H](O)CO)[C@H]8O)O[C@H]([C@H](O)CO)[C@H]7O)O[C@H]([C@H](O)CO)[C@@H](O)[C@@H]6O)O[C@@H]5CO)O[C@H](CO)[C@H](O)[C@@H]4O)O[C@@H]3CO)[C@@H]2O)O[C@H](CO)[C@@H](O[C@@H]2O[C@H](CO)[C@H](O)[C@H](O)[C@H]2O)[C@@H]1O[C@@H]1O[C@@H](C)[C@@H](O)[C@@H](O)[C@@H]1O
EC numbers: 2.4.1.344 (type 2 galactoside alpha-(1,2)-fucosyltransferase)

The same reaction in each source database:
- MetaCyc RXN2DNV-35: GDP-beta-L-fucose + beta-D-Gal-(1->4)-[alpha-L-Fuc-(1->3)]-beta-D-GlcNAc-(1->3)-{beta-D-Gal-(1->4)-[alpha-L-Fuc-(1->3)]-alpha-D-GlcNAc-(1->2)}2-[alpha-D,D-Hep-(1->3)]3-alpha-D-Glu-(1->3)-[alpha-D-Glu-(1->6)]3-alpha-D,D-Hep-(1->3)-beta-L-Fuc-(1->3)-alpha-D-GlcNAc-diphospho-ditrans,octacis-undecaprenol => Helicobacter pylori O-antigen + H+ + GDP
